Glycolysis in Ruegeria pomeroyi (strain ATCC 700808 / DSM 15171 / DSS-3) (Silicibacter pomeroyi)

Class: Carbohydrate degradation

Sub-pathway: D-glyceraldehyde 3-phosphate and glycerone phosphate from D-glucose
Step 2 of 4: Glucose-6-phosphate isomerase, gene pgi (SPO2046), UniProt Q5LRS9, EC 5.3.1.9
  alpha-D-glucose 6-phosphate = beta-D-fructose 6-phosphate [RHEA:11816]
  Location: Cytoplasm
  Evidence for the pathway: by sequence model

Sub-pathway: D-glyceraldehyde 3-phosphate from glycerone phosphate
Step 1 of 1: Triosephosphate isomerase, gene tpiA (SPO2621), UniProt Q5LQ75, EC 5.3.1.1
  D-glyceraldehyde 3-phosphate = dihydroxyacetone phosphate [RHEA:18585]
  Location: Cytoplasm
  Evidence for the pathway: by sequence model

Sub-pathway: pyruvate from D-glyceraldehyde 3-phosphate
Step 2 of 5: Phosphoglycerate kinase, gene pgk (SPO2235), UniProt Q5LR94, EC 2.7.2.3
  (2R)-3-phosphoglycerate + ATP = (2R)-3-phospho-glyceroyl phosphate + ADP [RHEA:14801]
  Location: Cytoplasm
  Evidence for the pathway: by sequence model
Step 3 of 5: 2,3-bisphosphoglycerate-independent phosphoglycerate mutase, gene gpmI (SPO3810), UniProt Q5LLW1, EC 5.4.2.12
  (2R)-2-phosphoglycerate = (2R)-3-phosphoglycerate [RHEA:15901]
  Cofactors: Mn(2+)
  Function: Catalyzes the interconversion of 2-phosphoglycerate and 3-phosphoglycerate.
  Evidence for the pathway: by sequence model
Step 4 of 5: Enolase, gene eno (SPO2474), UniProt Q5LQL4, EC 4.2.1.11
  (2R)-2-phosphoglycerate = phosphoenolpyruvate + H2O [RHEA:10164]
  Cofactors: Mg(2+)
  Location: Cytoplasm. Secreted. Cell surface
  Function: Catalyzes the reversible conversion of 2-phosphoglycerate (2-PG) into phosphoenolpyruvate (PEP). It is essential for the degradation of carbohydrates via glycolysis.
  Evidence for the pathway: by sequence model
